Curated chemical-gene interactions, Comparative Toxicogenomics Database
Organism: Cricetulus griseus

Effects on cell and tissue processes:
- the compound analog results in decreased cell population proliferation, in Lung, Fibroblasts, Cell Line (PMID 25448085)

Compound: ginkgolic acid (MeSH C112485)
